Complex: Cdc28p/Clb5p complex
Organism: Saccharomyces cerevisiae S288C
Source: CYC2008 curated catalogue

Subunits:
- CDC28
- CLB5

Method: Traceable author statement
References: PMID 8319908